HSPH1 (Homo sapiens): relations recorded in Comparative Toxicogenomics Database
Gene-to-gene relations here were derived automatically, often by joining two papers through a shared chemical. They need not mean that one gene acts on the other.

HSPH1 has its expression controlled by FGF2 [PMID 37664457]; NEXN-AS1 [PMID 31878059]; NOG [PMID 27188386]; PIK3CA [PMID 20453058]; RGS2 [PMID 34170685].
HSPH1 has its state changed by ABCB1 [PMID 25728017, 28903495]; ADIPOQ [PMID 19081562, 31614463]; AKR1C3 [PMID 19010312, 20036328, 31614463]; ALAD [PMID 16341691, 19515364, 20510440, 28903495, 30025905, 30081045]; ALDH2 [PMID 28212632, 28903495]; BACH1 [PMID 28903495, 36096218]; BMP15 [PMID 22366471, 31614463]; BMP2 [PMID 23313114, 31614463]; CGA [PMID 19501113, 20378682, 22451503, 31614463]; CGB3 [PMID 8263139, 18191855, 19368227, 20130263, 22429990, 22461451 and 2 more]; CGB5 [PMID 8263139, 18191855, 19368227, 20130263, 22429990, 22461451 and 2 more]; CGB8 [PMID 8263139, 18191855, 19368227, 20130263, 22429990, 22461451 and 2 more]; COMT [PMID 15288375, 31614463]; CYP19A1 [PMID 9435150, 16024248, 16030167, 16054388, 16569475, 21259292 and 4 more]; CYP1A1 [PMID 31374317, 31614463]; CYP2C19 [PMID 9714305, 31614463]; ESR1 [PMID 16061840, 31614463]; ESRRA [PMID 20351196, 31614463]; FGF8 [PMID 31614463]; FGF9 [PMID 22798350, 31614463]; FLOT1 [PMID 22669515, 25895662]; FLOT2 [PMID 22669515, 25895662]; FSHB [PMID 8263139, 17028438, 18535249, 19081562, 19501113, 22067323 and 12 more]; GCLM [PMID 25728017, 28903495]; GDF9 [PMID 22366471, 31614463].
HSPH1 has its state changed by GSTT1 [PMID 25728017, 28903495]; HECTD4 [PMID 28212632, 28903495]; HSD17B1 [PMID 16054388, 18855374, 31614463]; HSD17B12 [PMID 16166196, 17280614, 17641292, 31614463]; HSD17B2 [PMID 16054388, 31614463]; HSD17B4 [PMID 16054388, 31614463]; HSD17B7 [PMID 16054388, 31614463]; IGF1 [PMID 17656051, 19081562, 21239528, 21315524, 22798350, 23152920 and 2 more]; IGF2 [PMID 24055520, 31614463]; LHB [PMID 8263139, 19394185, 23433069, 31614463]; MT2A [PMID 22005883, 28903495]; MYL2 [PMID 28212632, 28903495]; NAMPT [PMID 23315983, 31614463]; OGA; PRL [PMID 2943108, 12650681, 31614463]; SLC11A2 [PMID 25483413, 28903495]; SLC4A7 [PMID 17687451, 28903495]; STIM1 [PMID 24953315, 28903495]; SULT1E1 [PMID 31614463]; TGFB1 [PMID 18635743, 31614463]; TNF [PMID 16030167, 31614463]; TRPC1 [PMID 24953315, 28903495]; VDR [PMID 19515364, 20692022, 23433214, 28903495].
HSPH1 is affected by 1,4-phenylenediamine [PMID 23999411]; 1-chloro-2,4-dinitrobenzene; 1-fluoro-2,4-dinitrobenzene [PMID 23999411]; 1-naphthyl isothiocyanate [PMID 27344345]; 17alpha-ethynylestradiol [PMID 27344345]; 17beta-estradiol [PMID 14664709, 20106945, 31614463, 32145629]; 2,2',4,4'-Tetrabromodiphenyl ether [PMID 31675489]; 2,3,7,8-tetrachlorodibenzodioxine [PMID 15056799, 22298810, 34747641]; 2,4,6-tribromophenol [PMID 31675489]; 2,4-dibromophenyl 2,4,6-tribromophenyl ether [PMID 31675489]; 2-methylcholine [PMID 21179406]; 2-palmitoylglycerol [PMID 37199045]; 3,3',5,5'-tetrabromobisphenol A [PMID 31675489]; 4-phenylbutyric acid [PMID 14583596]; 8-Br-cAMP [PMID 22079614]; Arsenic Trioxide [PMID 17530438, 19417148, 24356939]; Aurin [PMID 25477506]; Copper [PMID 24690739, 25167922]; Cuprizon [PMID 34122009]; Delta(9)-tetrahydrocannabinol [PMID 16039398, 18454173]; FR900359 [PMID 37730182]; FREE Fe [PMID 12393473]; Iron [PMID 12393473]; Lactic Acid [PMID 23999411, 30851411]; Licochalcone B [PMID 33647349].
HSPH1 is affected by N-nitrosodiethylamine [PMID 21527772]; Resveratrol [PMID 23557933]; Silver [PMID 26014281, 27131904, 28959546]; Zinc deficiency [PMID 18593933]; acrylamide [PMID 28959563, 32763439]; aflatoxin B1 [PMID 27153756]; albendazole [PMID 16861626]; atrazine [PMID 22378314]; benzo[a]pyrene [PMID 24356939]; bisphenol A [PMID 30903817, 31675489, 37567409]; bisphenol F [PMID 34186270]; bleomycin A5 [PMID 21040473]; bortezomib [PMID 17898295]; cadmium atom [PMID 21120746, 24284285]; cadmium sulfate [PMID 21783983]; caffeine [PMID 35688186]; carbamazepine [PMID 25979313]; celastrol [PMID 17010675]; chloropicrin [PMID 26352163]; cinnamaldehyde [PMID 23999411]; cinnamyl alcohol [PMID 23999411]; cobalt dichloride [PMID 19320972, 19376846]; copper(II) oxide [PMID 22077320]; copper(II) sulfate [PMID 19549813]; crocidolite asbestos [PMID 25351596].
HSPH1 is affected by cyclophosphamide [PMID 24356939]; cyclosporin A [PMID 19770486, 20106945, 25562108, 27989131]; decabromodiphenyl ether [PMID 31675489]; dioxygen [PMID 26516004]; disulfiram [PMID 24690739]; dorsomorphin [PMID 27188386]; elesclomol [PMID 18723479]; enzyme inhibitor [PMID 23301498]; eugenol [PMID 23999411]; flame retardant [PMID 27219277]; gedunin [PMID 17010675]; glyoxal [PMID 23999411]; haloperidol [PMID 34122009]; indirubin [PMID 15056799]; isoeugenol [PMID 23999411]; ivermectin [PMID 16861626, 32959892]; lead(0) [PMID 28903495]; lipopolysaccharide [PMID 22777745]; mercury dibromide [PMID 27188386]; methylisothiazolinone [PMID 31629900]; methylmercury chloride [PMID 23179753, 26272509, 27188386, 28001369, 31878059]; motexafin gadolinium [PMID 16357179]; naphthoquinone [PMID 23811387]; nickel atom [PMID 24768652, 25583101]; organoselenium compound [PMID 25167922].
HSPH1 is affected by p-chloromercuribenzoic acid [PMID 26272509, 27188386]; paracetamol [PMID 11264010, 11743745, 12958197, 17202762, 18544908, 21420995 and 1 more]; phenethyl isothiocyanate; piroxicam [PMID 21858171]; quercetin [PMID 21632981]; ribonucleotide; ritonavir [PMID 26626330]; silicon dioxide [PMID 25351596, 25895662]; silver(1+) nitrate [PMID 22831968]; sodium dodecyl sulfate [PMID 23999411]; sulforaphane [PMID 31838189]; sunitinib [PMID 31533062]; temozolomide [PMID 31758290]; tert-butyl hydroperoxide [PMID 15336504]; thalidomide [PMID 20525221]; thiostrepton [PMID 22321511]; torcetrapib [PMID 23228038]; troglitazone [PMID 19631733]; tunicamycin [PMID 29453283]; urethane [PMID 28818685]; usnic acid [PMID 22777745]; valproic acid [PMID 17963808, 21318169, 23179753, 25979313, 29154799]; zinc acetate [PMID 16357179]; zinc pyrithione [PMID 21424779].